Data on one enzyme class from the literature (BRENDA)
Reaction: S-adenosyl-L-methionine + 8-ethyl-12-methyl-3-vinylbacteriochlorophyllide d = S-adenosyl-L-homocysteine + 8,12-diethyl-3-vinylbacteriochlorophyllide d
Natural substrates and products in Chlorobaculum tepidum: S-adenosyl-L-methionine + 8-ethyl-12-methyl-3-vinylbacteriochlorophyllide d -> S-adenosyl-L-homocysteine + 8,12-diethyl-3-vinylbacteriochlorophyllide d [Ganapathy 2012]; S-adenosyl-L-methionine + 8-ethyl-12-methyl-3-vinylbacteriochlorophyllide c -> S-adenosyl-L-homocysteine + 8,12-diethyl-3-vinylbacteriochlorophyllide c [Gomez Maqueo Chew 2007]
Cofactors in Chlorobaculum tepidum: [4Fe-4S]-center [Gomez Maqueo Chew 2007]
Function in Chlorobaculum tepidum: physiological function (the enzyme is essential for adaptation to low light) [Gomez Maqueo Chew 2007]
Natural substrates and products in Chlorobaculum tepidum WT2321: S-adenosyl-L-methionine + 8-ethyl-12-methyl-3-vinylbacteriochlorophyllide c -> S-adenosyl-L-homocysteine + 8,12-diethyl-3-vinylbacteriochlorophyllide c [Gomez Maqueo Chew 2007]

Enzyme: EC 2.1.1.331: bacteriochlorophyllide d C-121-methyltransferase.
Class: Transferases > Transferring one-carbon groups > Methyltransferases
Synonyms: bacteriochlorophyllide c C-121-methyltransferase, bchR
MetaCyc pathways: bacteriochlorophyll c biosynthesis; bacteriochlorophyll d biosynthesis; bacteriochlorophyll e biosynthesis
Protein in Chlorobaculum tepidum: studied in [Ganapathy 2012, Gomez Maqueo Chew 2007]
Names used in Chlorobaculum tepidum: bchR [Ganapathy 2012, Gomez Maqueo Chew 2007]; bacteriochlorophyllide c C-121-methyltransferase [Gomez Maqueo Chew 2007]
Protein in Chlorobaculum tepidum WT2321: studied in [Gomez Maqueo Chew 2007]

References:
[Ganapathy 2012] Ganapathy, S.; Oostergetel, G.T.; Reus, M.; Tsukatani, Y.; Gomez Maqueo Chew, A.; Buda, F.; Bryant, D.A.; Holzwarth, A.R.; de Groot, H.J. Structural variability in wild-type and bchQ bchR mutant chlorosomes of the green sulfur bacterium Chlorobaculum tepidum (2012), Biochemistry, 51, 4488-4498.
[Gomez Maqueo Chew 2007] Gomez Maqueo Chew, A.; Frigaard, N.U.; Bryant, D.A. Bacteriochlorophyllide c C-8(2) and C-12(1) methyltransferases are essential for adaptation to low light in Chlorobaculum tepidum (2007), J. Bacteriol., 189, 6176-6184.